SBML model, repository sybila/biodivine-boolean-models: Metabolic Interactions in the Gut Microbiome

Publication: PMID 26102287

We present a novel methodology to construct a Boolean dynamic model from time series metagenomic information and integrate this modeling with genome-scale metabolic network reconstructions to identify metabolic underpinnings for microbial interactions. We apply this in the context of a critical health issue: clindamycin antibiotic treatment and opportunistic Clostridium difficile infection. Our model recapitulates known dynamics of clindamycin antibiotic treatment and C. difficile infection and predicts therapeutic probiotic interventions to suppress C. difficile infection. Genome-scale metabolic network reconstructions reveal metabolic differences between community members and are used to explore the role of metabolism in the observed microbial interactions. In vitro experimental data validate a key result of our computational model, that B. intestinihominis can in fact slow C. difficile growth.

Compartments: extracellular; cytosol

Species
- Coprobacillus: symbol S_11; in extracellular; fixed. Genus: Coprobacillus Family: Erysipelotrichaceae
- Enterococcus: symbol S_1; in cytosol; initial 0; levels 0-1. Genus: Enterococcus Family: Enterococcaceae Opportunistic Pathogen
- Blautia: symbol S_2; in cytosol; initial 0; levels 0-1. Genus: Blautia Family: Lachnospiraceae Blautia are common gut bacteria and aid in the digestion of complex carbohydrates.
- Lachnospiraceae: symbol S_3; in cytosol; initial 0; levels 0-1. Family: Lachnospiraceae Order: Clostridiales Lachnospiraceae is an common member of the human gut microbiota that degrades complex polysaccharides to short-chain fatty acids.
- Barnesiella: symbol S_4; in cytosol; initial 0; levels 0-1. Genus : Barnesiella Family: Porphyromonadaceae Gram-negative bacteria Barnesiella is usually only found at relatively ow levels in the gut.
- Lachnospiraceae_other : symbol S_5; in cytosol; initial 0; levels 0-1. Family: Lachnospiraceae Order: Clostridiales Lachnospiraceae is an common member of the human gut microbiota that degrades complex polysaccharides to short-chain fatty acids.
- Other: symbol S_6; in cytosol; initial 0; levels 0-1. Refers to microorganisms that are not in the ten most abundant genera in the gut microbiome.
- Clostridium_difficile: symbol S_7; in cytosol; initial 0; levels 0-1. Genus: Clostridium Family: Clostridiaceae Spore-forming, gram-positive bacillus Opportunistic pathogen
- Akkermansia : symbol S_8; in cytosol; initial 0; levels 0-1. Genus: Akkermansia Family: Akkermansiaceae Gram-negative bacteria Akkermansia is one of the most abundant members of the human gut microbiota.
- Enterobacteriaceae: symbol S_9; in cytosol; initial 0; levels 0-1. Family: Enterobacteriaceae Order: Enterobacterales Klebsiella species and Escherichia coli (E. coli) are part of the Enterobacteriaceae family and are commonly found in the gut microbiome.
- Mollicutes: symbol S_10; in cytosol; initial 0; levels 0-1. Class: Mollicutes Phylum: Tenericutes Experiment data on mice gut bacteria indicates that Mollicutes is an abundant member of the gut microbiome.
- Clindamycin : symbol S_12; in cytosol; initial 0; levels 0-1. An antibiotic that is known to be effective against some gram-positive and anaerobic bacteria. The summarized mechanism of action is that it is effective by blocking peptide formation via direct binding to sites on ribosomes, which inhibits cell growth.

Logical rules
- Enterococcus: level 1 if S_9 = 1 or S_10 = 1 or S_2 = 1 or S_7 = 1 or not (S_9 = 1 or S_7 = 1 or S_11 = 1 or S_2 = 1 or S_10 = 1); otherwise 0
   inputs: Enterobacteriaceae (activates), Clostridium_difficile (activates), Coprobacillus (inhibits), Blautia (activates), Mollicutes (activates)
   Blautia, Clostridium_difficile, Enterobacteriaceae, and Mollicutes are positive regulators of Enterococcus. Coprobacillus is a non-dominant inhibitor of Enterococcus.
- Blautia: level 1 if S_11 = 1 and not (S_2 = 1) or S_1 = 1 or S_2 = 1 and not (S_11 = 1) or S_2 = 1; otherwise 0
   inputs: Coprobacillus (dual effect), Enterococcus (activates), Blautia (dual effect)
   Blautia activates itself when Coprobacillus is inactive. Coprobacillus activates Blautia when Blautia is inactive. Enterococcus also activates Blautia.
- Lachnospiraceae: level 1 if S_3 = 1 and not (S_12 = 1) or S_5 = 1 and not (S_12 = 1) or S_6 = 1 and not (S_12 = 1); otherwise 0
   inputs: Lachnospiraceae_other  (activates), Other (activates), Clindamycin  (inhibits), Lachnospiraceae (activates)
   Other, Lachnospiraceae_other, and Lachnospiraceae activate Lachnospiraceae. Clindamycin is a negative regulator of Lachnospiraceae which expresses dominance over Other, Lachnospiraceae_other, and Lachnospiraceae.
- Barnesiella: level 1 if S_5 = 1 and not (S_12 = 1) or S_6 = 1 and not (S_12 = 1) or S_3 = 1 and not (S_12 = 1); otherwise 0
   inputs: Lachnospiraceae_other  (activates), Other (activates), Clindamycin  (inhibits), Lachnospiraceae (activates)
   Other, Lachnospiraceae_other, and Lachnospiraceae activate Barnesiella. Clindamycin is a negative regulator of Barnesiella which expresses dominance over Lachnospiraceae, Lachnospiraceae_other, and Other.
- Lachnospiraceae_other : level 1 if S_3 = 1 and not (S_12 = 1) or S_6 = 1 and not (S_12 = 1) or S_5 = 1 and not (S_12 = 1); otherwise 0
   inputs: Lachnospiraceae_other  (activates), Other (activates), Clindamycin  (inhibits), Lachnospiraceae (activates)
   Other, Lachnospiraceae_other, and Lachnospiraceae are activators of Lachnospiraceae_other. Clindamycin is a negative regulator of Lachnospiraceae_other which expresses dominance over Other, Lachnospiraceae_other, and Lachnospiraceae.
- Other: level 1 if S_6 = 1 and not (S_12 = 1) or S_5 = 1 and not (S_12 = 1) or S_3 = 1 and not (S_12 = 1); otherwise 0
   inputs: Lachnospiraceae_other  (activates), Other (activates), Clindamycin  (inhibits), Lachnospiraceae (activates)
   Other, Lachnospiraceae_other, and Lachnospiraceae are activators of Other. Clindamycin is a negative regulator of Other which expresses dominance over Other, Lachnospiraceae_other, and Lachnospiraceae.
- Clostridium_difficile: level 1 if S_7 = 1 and not (S_4 = 1); otherwise 0
   inputs: Clostridium_difficile (activates), Barnesiella (inhibits)
   Clostridium_difficile activates itself. Barnesiella is a negative regulator of Clostricium_difficile which also expresses dominance over it.
- Akkermansia : level 1 if S_11 = 1; otherwise 0
   inputs: Coprobacillus (activates)
   Akkermansia is activated by Coprobacillus.